HGF/c-Met signaling regulates early differentiation of placental trophoblast cells
HGF/c-Met signaling regulates early differentiation of placental trophoblast cells. Yeling MA, et al. J Reprod Dev. 2021 Apr;67(2):89-97. PMC8075731, F7

A scheme of the role of HGF/c-Met signal in trophoblast differentiation. Autocrine HGF/c-Met signaling pathway for the regulation of trophoblast differentiation.

Candidate Homo sapiens genes, from OCR of the figure and alias matching: CP, HGF, ST11
